Automatic matches of the figure's words to Homo sapiens gene names (unchecked): AKT3, PTEN, CASP3, MAPK8, SCN10A, TMEM37, CASP7, CASP1, CASP9, MAPK1, MAPK3, NMUR1, COL4A5, MAPK9, MAPK10, CASP14, CASP8, CASP4, CASP5, CASP6, AKT2, CASP10, AKT1, CASP12, CASP2

Caption: The simplified PI3K-AKT pathway regulation of compounds in LP. Radix Paeoniae Rubra. RO, Rheum officinale Baill.; RG, Rehmannia glutinosa (Gaertn.) Li-bosch.; PN, Panax notoginseng (Burk.) F. H. Chen.; PS, Paeonia suffruticosa Andr.; AT, Acorus tatarinowii Schott.; BB, Bubalus bubalis Linnaeus.; PA, Pheretima aspergillum (E. Perrier).
Paper: Assessing the Pharmacological and Therapeutic Efficacy of Traditional Chinese Medicine Liangxue Tongyu Prescription for Intracerebral Hemorrhagic Stroke in Neurological Disease Models. Xun Li, et al. Front Pharmacol. 2018;9:1169. PMC6232344, F6
Pathway figure: Simplified PI3K-AKT pathway regulation of compounds in LP
